Ortholog: NACHT, LRR and PYD domains-containing protein 1
KEGG ortholog K12798
Symbol: NLRP1, CARD7

## Pathways
* NOD-like receptor signaling pathway (map04621)

## Diseases
* Vitiligo (H01372)
* NLRP1-associated autoinflammation with arthritis and dyskeratosis (H02588)
* Congenital juvenile recurrent respiratory papillomatosis (H02756)
* Multiple self-healing palmoplantar carcinoma (H03023)

## Functional classification
* KEGG Orthology (KO) > Brite Hierarchies > Protein families: genetic information processing > Membrane trafficking
* KEGG Orthology (KO) > Brite Hierarchies > Protein families: signaling and cellular processes > Pattern recognition receptors
* Membrane trafficking > Autophagy > Other autophagy associated proteins > TRIM-directed selective autophagy
* Pattern recognition receptors > Cytoplasmic pattern recognition receptors > NOD-like receptors

## Genes in model organisms
* Homo sapiens (human): NLRP1
* Mus musculus (house mouse): Nlrp1a, Nlrp1b
* Rattus norvegicus (rat): Nlrp1a, Nlrp1b
* Danio rerio (zebrafish): nlrp1

## References
* Bertin J and DiStefano PS. The PYRIN domain: a novel motif found in apoptosis and inflammation proteins. Cell Death Differ 7:1273-4 (2000) doi:10.1038/sj.cdd.4400774
